Metabolic pathway of homocysteine
Hyperhomocysteinaemia in young patients with non-arteritic anterior ischaemic optic neuropathy. A. Kawasaki, et al. Br J Ophthalmol. 1999 Nov;83(11):1287-1290. PMC1722850, Figure 1

Automatic matches of the figure's words to Homo sapiens gene names (unchecked): MTHFR
